p-Methoxy-N-methylphenethylamine
Canis lupus familiaris, Comparative Toxicogenomics Database, MeSH D003189

Effects on cell and tissue processes:
- Dextran Sulfate inhibits the reaction [p-Methoxy-N-methylphenethylamine results in increased histamine secretion mediated by immunoglobulin], in Mast Cells, Tumor Cells, Cultured (PMID 7682786)
- Heparin inhibits the reaction [p-Methoxy-N-methylphenethylamine results in increased histamine secretion mediated by immunoglobulin], in Mast Cells, Tumor Cells, Cultured (PMID 7682786)
- p-Methoxy-N-methylphenethylamine results in increased histamine secretion mediated by immunoglobulin, in Mast Cells, Tumor Cells, Cultured (PMID 7682786)
